extrinsic cysteine-dependent pyridinium-3,5-bisthiocarboxylic acid mononucleotide synthase
EC 4.4.1.45
Class: Lyases > Carbon-sulfur lyases > Carbon-sulfur lyases (only sub-subclass identified to date)
Systematic name: pyridin-1-ium-3,5-bisthiocarboxylate mononucleotide sufo-lyase
Also called: larE (gene name)

[Reaction]
* (1) a [4Fe-5S] iron-sulfur cluster linked by 3 L-cysteine residues + pyridin-1-ium-3,5-dicarboxylate mononucleotide + ATP + reduced acceptor = a [4Fe-4S] iron-sulfur cluster linked by 3 L-cysteine residues + pyridin-1-ium-3-carboxylate-5-thiocarboxylate mononucleotide + AMP + diphosphate + acceptor (overall reaction)
* (1a) ATP + pyridin-1-ium-3,5-dicarboxylate mononucleotide = diphosphate + 5-carboxy-1-(5-O-phospho-beta-D-ribofuranosyl)pyridin-1-ium-3-carbonyl adenylate
* (1b) a [4Fe-5S] iron-sulfur cluster linked by 3 L-cysteine residues + 5-carboxy-1-(5-O-phospho-beta-D-ribofuranosyl)pyridin-1-ium-3-carbonyl adenylate + reduced acceptor = a [4Fe-4S] iron-sulfur cluster linked by 3 L-cysteine residues + pyridin-1-ium-3-carboxylate-5-thiocarboxylate mononucleotide + AMP + acceptor
* (2) a [4Fe-5S] iron-sulfur cluster linked by 3 L-cysteine residues + pyridin-1-ium-3-carboxylate-5-thiocarboxylate mononucleotide + ATP + reduced acceptor = a [4Fe-4S] iron-sulfur cluster linked by 3 L-cysteine residues + pyridin-1-ium-3,5-bisthiocarboxylate mononucleotide + AMP + diphosphate + acceptor (overall reaction)
* (2a) ATP + pyridin-1-ium-3-carboxylate-5-thiocarboxylate mononucleotide = diphosphate + 1-(5-O-phospho-beta-D-ribofuranosyl)-5-(sulfanylcarbonyl)pyridin-1-ium-3-carbonyl adenylate
* (2b) a [4Fe-5S] iron-sulfur cluster linked by 3 L-cysteine residues + 1-(5-O-phospho-beta-D-ribofuranosyl)-5-(sulfanylcarbonyl)pyridin-1-ium-3-carbonyl adenylate + reduced acceptor = a [4Fe-4S] iron-sulfur cluster linked by 3 L-cysteine residues + pyridin-1-ium-3,5-bisthiocarboxylate mononucleotide + AMP + acceptor

[Reactions in KEGG]
* ATP + Pyridinium-3,5-biscarboxylic acid mononucleotide <=> Diphosphate + 5-Carboxy-1-(5-O-phospho-beta-D-ribofuranosyl)pyridin-1-ium-3-carbonyl adenylate (R12059)
* ATP + Pyridinium-3-carboxy-5-thiocarboxylic acid mononucleotide <=> Diphosphate + 1-(5-O-Phospho-beta-D-ribofuranosyl)-5-(sulfanylcarbonyl)pyridin-1-ium-3-carbonyl adenylate (R12063)
* [Protein]-L-cysteine + Pyridinium-3,5-biscarboxylic acid mononucleotide + ATP + Reduced acceptor <=> [Protein]-L-cysteine + Pyridinium-3-carboxy-5-thiocarboxylic acid mononucleotide + AMP + Diphosphate + Acceptor (R13530)
* [Protein]-L-cysteine + 5-Carboxy-1-(5-O-phospho-beta-D-ribofuranosyl)pyridin-1-ium-3-carbonyl adenylate + Reduced acceptor <=> [Protein]-L-cysteine + Pyridinium-3-carboxy-5-thiocarboxylic acid mononucleotide + AMP + Acceptor (R13531)
* [Protein]-L-cysteine + Pyridinium-3-carboxy-5-thiocarboxylic acid mononucleotide + ATP + Reduced acceptor <=> [Protein]-L-cysteine + Pyridinium-3,5-bisthiocarboxylate mononucleotide + AMP + Diphosphate + Acceptor (R13532)
* [Protein]-L-cysteine + 1-(5-O-Phospho-beta-D-ribofuranosyl)-5-(sulfanylcarbonyl)pyridin-1-ium-3-carbonyl adenylate + Reduced acceptor <=> [Protein]-L-cysteine + Pyridinium-3,5-bisthiocarboxylate mononucleotide + AMP + Acceptor (R13533)

[Substrates]
* [4Fe-5S] iron-sulfur cluster linked by 3 L-cysteine residues; pyridin-1-ium-3,5-dicarboxylate mononucleotide; ATP; reduced acceptor; 5-carboxy-1-(5-O-phospho-beta-D-ribofuranosyl)pyridin-1-ium-3-carbonyl adenylate; pyridin-1-ium-3-carboxylate-5-thiocarboxylate mononucleotide; 1-(5-O-phospho-beta-D-ribofuranosyl)-5-(sulfanylcarbonyl)pyridin-1-ium-3-carbonyl adenylate

[Products]
* [4Fe-4S] iron-sulfur cluster linked by 3 L-cysteine residues; pyridin-1-ium-3-carboxylate-5-thiocarboxylate mononucleotide; AMP; diphosphate; acceptor; 5-carboxy-1-(5-O-phospho-beta-D-ribofuranosyl)pyridin-1-ium-3-carbonyl adenylate; pyridin-1-ium-3,5-bisthiocarboxylate mononucleotide; 1-(5-O-phospho-beta-D-ribofuranosyl)-5-(sulfanylcarbonyl)pyridin-1-ium-3-carbonyl adenylate

[Comment]
* This enzyme, found in the bacterium Thermotoga maritima, catalyses two complex reactions during the biosynthesis of a nickel-pincer cofactor. The process starts with the adenylation of pyridin-1-ium-3,5-dicarboxylate mononucleotide (P2CMN), which is covalently bound to an intrinsic cysteine residue. Next, a [4Fe-4S] iron-sulfur cluster receives a sulfane sulfur from free L-cysteine via the action of EC 2.8.1.7, cysteine desulfurase, forming a temporary [4Fe-5S] cluster. The sulfur atom then attacks the activated substrate, resulting in formation of pyridin-1-ium-3-carboxylate-5-thiocarboxylate mononucleotide (PCTMN). The process repeats twice, with pyridin-1-ium-3,5-bisthiocarboxylate mononucleotide (P2TMN) being the final product. cf. EC 4.4.1.37, intrinsic cysteine-dependent pyridinium-3,5-bisthiocarboxylic acid mononucleotide synthase.

[Orthologs]
* cysteine-dependent pyridinium-3,5-bisthiocarboxylic acid mononucleotide synthase (larE, K06864)

[History]
* EC 4.4.1.45 created 2025

[References]
* Chatterjee S et al. Characterization of a [4Fe-4S]-dependent LarE sulfur insertase that facilitates nickel-pincer nucleotide cofactor biosynthesis in Thermotoga maritima. J Biol Chem 298:102131 (2022) PMID:35700827
* Zecchin P et al. Structure-based insights into the mechanism of [4Fe-4S]-dependent sulfur insertase LarE. Protein Sci 33:e4874 (2024) PMID:38100250
